XBP1 regulon
Saccharomyces cerevisiae S288c, YEASTRACT+

Systematic name: YIL101C
Product: Xbp1p
Targets: 1534 genes: 413 with DNA binding evidence, 1224 with expression evidence, 103 with both
Sign: positive means that the factor raises the gene's expression

ChIP (direct evidence; Miles 2013, PMID 24204289). Strain S288c. Condition: 24h growth. Genes bound (7):
CDC10, AFT1, DOG2, RFX1, PIS1, CLN3, NRG2

Chip-on-chip (direct evidence; Harbison 2004, PMID 15343339). Strain S288c. Genes bound (76):
SMP1, YPC1, HSP30, ADH7, AAD3, SOR2, SED1, GIC2, HIM1, APT2, YDR442W, YDR543C, YDR544C, YRF1-1, ACA1, YER189W, YRF1-2, YGR035C, YGR050C, MGA1, YRF1-3, OCA5, WSC4, MSR1, IMA3,
RPI1, SGA1, YIR020C, IMA4, HXT9, YJL213W, IME1, RPS4A, YJR146W, HMS2, HXT16, SOR1, MMO1, YKR040C, UTH1, NFG1, YLR179C, SAM1, YLR463C, YLR465C, YRF1-5, YML053C, SUR7, YMR135W-A, YMR172C-A,
DDR48, YMR173W-A, YMR304C-A, SCW10, FKS3, YRF1-6, YNL338W, YNL337W, TCB2, IDH1, NCE103, IMA2, HXT11, CLB2, YPR126C, YPR127W, CSA1, DPB2, MRX3, ECM13, YBL029W, OLA1, MUM2, RDH54, YIL171W,
HXT12

ChIP (direct evidence; Venters 2009, PMID 19124666). Strain S288c. Genes bound (333):
FES1, CCZ1, RIB7, TYR1, YBR197C, KTR3, ALG7, RCF3, YBR259W, TSC10, MAL31, CTO1, FEN2, SYP1, RAD18, ATG15, YCR087C-A, ABP1, CDC39, AAD3, MPH2, SSB1, WHI4, DTD1, YDL218W,
GGC1, RPL35A, UFD2, DLD2, ATG9, YDL144C, TMA17, RPP1A, FAD1, GAL3, PSF1, RAD61, MIX14, RPC11, DOS2, AFR1, VTC5, MSH6, TVP15, HPR1, SAC3, SSY1, ATC1, SPR28, YDR222W,
CRF1, RMD5, RSC3, GIC2, SUM1, RAD34, FRQ1, MUS81, YDR415C, GIN4, GTA1, RAD23, YEL025C, YEL023C, EAF5, PMP2, GIM4, PRE1, BIM1, AFG3, EDC2, YEN1, ERG28, SPO73, SAP1,
ISD11, ARG56, YER076C, SBH1, TRP2, TSC11, PUP3, SWI4, AVT6, COM2, RPS26B, LSM5, SPT2, GCG1, TOG1, PUG1, IES1, BLM10, ATG18, RPL29, DUG1, HXK1, YPS5, ADE57, TAN1,
SHE10, VRG4, RCK1, FLC3, SNT2, RPS2, TOS8, SNU71, MTL1, CAX4, GCD2, SRB5, VOA1, NUP57, CHO2, RNR4, PEX21, SLH1, COS6, QCR10, BCD1, PTC7, RTC3, EPT1, YHR138C,
RPL42B, ATG7, CTF8, MNL1, SOA1, FLX1, KGD1, YIL108W, AIM19, KTR7, CST6, YIL014C-A, MNT3, PDR11, PRI1, IRC24, YIR042C, YJL213W, YJL206C, ECM25, YJL163C, FAR1, DAS1, LSM1, CHS6,
YJL027C, PET130, RBH2, VPS55, OSM1, YAE1, ABM1, ATP2, IBA57, SGM1, HOM6, PGU1, STE6, SPE1, EBP2, MCD4, DBR1, YJU2, BLI1, NFU1, IXR1, MEH1, UBI4, HIF1, DPS1,
YEH1, IZH3, PAU23, HOG1, SLX4, HSP60, CDA2, YLR345W, CIS1, REH1, ATG23, COX14, MDM1, POB3, VRL1, YMR013W-A, IRC21, YTA12, CTF13, EUC1, SHH3, PKR1, RIM11, FPY1, RTP1,
GYL1, MRPL24, ORA1, RNA1, FAA4, MLO1, URA10, PRC1, ADH2, ATP11, RFA2, STB1, RPL18B, MRPL17, SQS1, ADE12, MER1, RTT106, NNR1, WHI3, CHS1, SRP1, PSD1, FMP41, RPL42A,
ALF1, LSM7, YNL146W, SRV2, NAF1, MLS1, IMP4, MSG5, YNL040W, MRP7, SNF12, SOL1, COQ2, MVD1, PET494, FPK1, PUL4, BSC6, HRT1, TRM13, RPL18A, MCH4, RRI2, MDY2, SHR5,
REX4, AVO1, YOL057W, GPM3, DDR2, PSK2, TSR4, HRD1, PFA4, IZH2, CIN5, WHI2, ASE1, RPO31, RIO1, ORT1, PDR5, SYC1, SPR2, MCP1, WTM2, RPT4, YTM1, SPS4, SFG1,
ATF1, CLN2, CET1, FMP40, APL5, DDC1, GUP2, POS5, TRE1, TAF14, TFB2, CQD1, GCR1, LGE1, SUV3, PDH1, REC8, RPA135, ATH1, YOP1, ERV2, TIP41, THP3, GRS2, MRPL51,
RRP9, ASN1, YPR147C, SUE1, SKI3, SGE1, PRP45, SNC1, CYS3, RCR1, TCM62, SPT7, PRY3, BNA3, IKS1, IRC8, NUP192, BET4, MAD2, YCR024C-B, YDR003W-A, YDR034C-D, YLL006W-A, CMC4, YMR315W-A,
KSH1, YOL097W-A, MCO10, YOR161C-C, YBR196C-B, AAP1, YGR174W-A, PLS1

Northern blot - wt vs TF mutant (indirect evidence; Mai 2000, PMID 10611226). Strain S288c. Condition: During meiosis. Genes negatively regulated (6):
DIT1, SMF2, NDT80, CLN1, CLB2, CLN3

Northern blot - wt vs TF overexpression (indirect evidence; Mai 2000, PMID 10611226). Strain S288c. Condition: YPGal medium; mid-log phase. Genes negatively regulated (1):
CYS3

RT-PCR - wt vs TF mutant (indirect evidence; Miled 2001, PMID 11340165). Strain S288c. Condition: Yeast cells grown in nitrogen-limited chemostats. Genes negatively regulated (1):
CLB2

Northern blot - wt vs TF mutant (indirect evidence; Mai 2006, PMID 16264235). Strain S288c. Genes regulated, sign not stated (3):
CLN1, CLN3, CYS3

 (Mai 2006, PMID 16264235). Strain S288c. Genes regulated, sign not stated (1):
CLB2

 (Liang 2006, PMID 16264236). Strain S288c. Genes regulated, sign not stated (1):
CLN3

RNA-seq - wt vs TF mutant (indirect evidence; Miles 2013, PMID 24204289). Strain S288c. Condition: 18h growth. Genes negatively regulated (23):
YAL065C, NGR1, SNF5, KCC4, CMR1, SSD1, HKR1, PKH3, FCY22, RSC30, FLO5, HXT16, YKR041W, ATP10, RCO1, ZDS1, PKH2, RTG1, GAC1, MSB1, SCD5, AMF1, ROX1

RNA-seq - wt vs TF mutant (indirect evidence; Miles 2013, PMID 24204289). Strain S288c. Condition: 18h growth. Genes positively regulated (20):
GPX2, CBS1, YFL012W, YGR201C, SSP1, YIL060W, SPC1, YJR079W, SRX1, CDA1, SNZ2, ISU2, MF(ALPHA)1, BOL1, DFP2, AAC3, YJL052C-A, YGR121W-A, VMA9, YAR035C-A

RNA-seq - wt vs TF mutant (indirect evidence; Miles 2013, PMID 24204289). Strain S288c. Condition: 48h growth. Genes positively regulated (14):
SUL1, HXT7, HXT6, HXT3, DIT2, AQY3, YGR079W, DEF1, YLR108C, CAR2, STD1, YOR302W, YPL277C, YGL006W-A

RNA-seq - wt vs TF mutant (indirect evidence; Miles 2013, PMID 24204289). Strain S288c. Condition: 8h growth. Genes positively regulated (6):
MAL32, GPM2, YPS5, YRF1-3, YIL102C, TEP1

RNA-seq - wt vs TF mutant (indirect evidence; Miles 2013, PMID 24204289). Strain S288c. Condition: Quiescence. Genes positively regulated (31):
PGK1, THI13, HO, BAP3, TPI1, GIN4, AGA2, PDC6, ENO1, QCR10, COX6, ENO2, SUC2, AIM20, AXL2, BAR1, RPL39, TDH2, PIR3, GPM1, MDH1, GAT3, ERG3, BNA5, ICY1,
CLN1, EGT2, YNL058C, CRC1, YAR064W, TDH1

RNA-seq - wt vs TF mutant (indirect evidence; Miles 2013, PMID 24204289). Strain S288c. Condition: 24h growth. Genes negatively regulated (16):
YEL067C, FIR1, PAU11, SCW11, MSB2, YAP1802, YHR214W, SWE1, HSL1, RNP1, CTF3, CDC5, DSE4, NDD1, YGR240C-A, YOR293C-A

RNA-seq - wt vs TF mutant (indirect evidence; Miles 2013, PMID 24204289). Strain S288c. Condition: 14h growth. Genes positively regulated (6):
YFL066C, SPO16, TIS11, YLR462W, YGL007C-A, YJR151W-A

RNA-seq - wt vs TF mutant (indirect evidence; Miles 2013, PMID 24204289). Strain S288c. Condition: 24h growth. Genes positively regulated (7):
YGL138C, SPS100, HXT9, MER1, OSW1, YBL112C, YBR200W-A

RNA-seq - wt vs TF mutant (indirect evidence; Miles 2013, PMID 24204289). Strain S288c. Condition: 14h growth. Genes negatively regulated (1):
SPS4

RT-PCR - wt vs TF mutant (indirect evidence; Cahyani 2015, PMID 25421713). Strain S288c. Condition: exponential. Genes negatively regulated (1):
RPA135

Northern blot - wt vs TF overexpression (indirect evidence; Mai 1997, PMID 9343412). Strain S288c. Condition: Yeast cells were grown in 2% raf?nose-containing medium and shifted for 180 min 2% galactose. Genes negatively regulated (3):
CLN1, CLN2, CLN3

Microarray analysis - wt vs TF overexpression (indirect evidence; Chua 2006, PMID 16880382). Condition: Cells grown in selective medium supplemented with 2% raffinose before induction with 2% galactose for 3 h. Genes positively regulated (207):
SEO1, PHO3, PHO5, VID24, RAD16, SSE2, YPC1, COS111, SDS24, OM14, SWC5, SAF1, ATG22, HIS4, AGP1, ADY2, SSK22, YDL241W, INH1, AIT1, NRP1, FAP7, RDI1, PPH21, YDL129W,
NDE2, STP4, YDL038C, CPP3, ENA2, ENA1, NRG1, FMP16, ECM18, HSP42, YDR222W, ADK1, CTA1, ARO10, NKP1, ATO3, HPT1, HSP31, STL1, SDD1, MIG3, GPP2, ICL1, MET6, SHC1,
DMC1, SNZ3, HSP12, POX1, ATG1, ARI1, ARO5, TOS8, GSC2, FMP48, YGR067C, PDC6, CTT1, ASK10, CLD1, MEP1, BTN2, THI4, RNR4, SOL4, RAD2, RTC3, HXT1, HXT5, SPL2,
ARO9, YHR138C, PEX18, ENO2, KOG1, CRG1, YHR210C, YIL175W, CSS1, POT1, OM45, PRM5, XBP1, RNR3, FIS1, EFM4, RGI2, GPP1, TPK1, YJL163C, FBP26, INO1, ROQ1, RNR2, TPH3,
MHO1, SFC1, YJR096W, THI11, MCH2, FAT3, PIR3, KDX1, NNR2, RCI50, FBA1, FOX2, GAP1, FMP46, YKR075C, SRL3, PCK1, HSP104, AAT2, PDC1, ERG3, SHM2, EMP46, YLR108C, YPS3,
DCN1, PDC5, PUT1, GID11, IDP2, BOP2, ECI1, YLR297W, ACO1, CIS1, FBP1, PGA3, AIM33, CAT2, HXT2, RCH1, STB2, ARG7, SNO1, SNZ1, SRT1, SPG4, GYL1, URA10, CAT8,
DIA1, SNO4, TEP1, MLS1, AQR1, LYS9, BIO4, BIO3, YNR071C, HXT17, MAN2, HPF1, ZPS1, GRE2, PEX11, PHM7, ARG1, DDR2, TMC1, CRC1, YRR1, DCS2, DFR1, CPA1, YOR338W,
PUT4, ALD4, FDH1, HSP33, HSP32, FUM1, ATG41, FMP40, YIG1, GUP2, MF(ALPHA)1, OYE3, PXA1, SSE1, YPL088W, CIT3, PDH1, YPR015C, ATH1, CSR2, JID1, ROX1, YPR148C, SUE1, CUR1,
OPT2, FLC2, UGA2, QDR3, FMP23, HSP26, GIP2

Microarray analysis - wt vs TF overexpression (indirect evidence; Chua 2006, PMID 16880382). Condition: Cells grown in selective medium supplemented with 2% raffinose before induction with 2% galactose for 3 h. Genes negatively regulated (252):
YBR090C, AGP2, TOS1, MAL32, COS2, VAC17, MRC1, FUS1, CDC10, PMP1, SED4, UGA3, DMO2, SIT4, MCD1, MRH1, SNF11, STE5, HTB1, YDR239C, PAM1, EXG2, GIC2, YSP2, HXT7,
PAL1, TRR1, YHP1, MFA1, EMI2, GRH1, YEL073C, DLD3, SIT1, CAN1, TCA17, IES6, UTR2, PMP2, YEA6, TIR1, SAH1, FCY2, YER134C, COX15, FTR1, SPI1, GCG1, ADK2, COS4,
TUB2, STE2, GNA1, MET10, SAP4, MPT5, YGK1, SRM1, AFT1, AGA2, SCW11, ALK1, PMA1, ERG26, NMA2, MSB2, YGR045C, RSR1, XKS1, SMI1, SCW4, MAL12, WSC4, SPO11, AIM17,
NCP1, DOG2, FSH1, SMF2, GIC1, STE12, DCD1, SPO16, MPC2, SOL3, OYE2, ERG9, SUC2, PAN6, SIM1, QDR2, COX5B, SDS3, BAR1, DOT5, EST3, YIA6, LYS1, YIR044C, REE1,
PHO90, SOP4, KRE9, ASG7, MRS3, PHS1, JSN1, BUD4, DAN1, COS5, MST1, LOT5, SRP21, CWP1, RRP14, PHD1, YKL033W-A, TVP38, SKG1, SSA2, LOT6, IZH3, YLR036C, NFG1, STU2,
MLO50, RAX2, CCW12, ACS2, RNH203, SAM1, MMR1, PNP1, TUB4, MCM5, EXG1, CDC3, NKP2, NMA1, FKS1, BUD8, TAL1, NMD4, BLS1, PUN1, SST2, COS3, CUE4, TUB1, SUR7,
PRP39, CDC5, AIM34, SEC59, UBC7, FET3, KAR5, PDS5, SEC14, ISF1, MME1, DDR48, YMR181C, CLN1, ROT1, GAS3, MRPL44, CUS1, HOR7, RCE1, GSR1, SCW10, GAS1, COS1, TOS6,
CLA4, PCL1, WSC2, RTC4, BNI4, WHI3, PSD1, YGP1, MFA2, AAH1, SPC98, TCB2, HHT2, HHF2, SSN8, HDA1, YNL011C, NRM1, MVD1, AGA1, YNR061C, PFK27, WSC3, NDJ1, SPE2,
RPP2A, GAS5, YOL029C, YOL014W, CSI2, PIN2, SYC1, ABP140, SRL1, YOR268C, RAX1, RRG7, SFG1, FAA1, SAM4, DIP5, CLN2, YPL245W, CIN2, IPL1, PRM4, KIP2, HHO1, FMP30, PMA2,
YME1, ARO7, LTP1, TKL1, PIS1, KAR3, PIN3, GDB1, YPR196W, SSA1, KTD1, IMD1, ALG3, YBL081W, ALK2, HTA2, HTB2, HHF1, EDS1, FIG1, RPS11B, ECM2, TIP1, ECM33, PRY1,
PRY3, IRC8

Microarray analysis - WT vs TF Deletion (indirect evidence; Reimand 2010, PMID 20385592). Strain BY4741; S288C; R1158. Condition: Standard YPD conditions Dataset ewxtracted from The Longhorn Array Database (LAD). Transcription factor gene deletion. Genes negatively regulated (41):
PHO5, YBR226C, CTP1, DFP3, CYK3, TMA17, PHM6, YDR455C, VPS72, SMC1, YGL217C, MPO1, YGR226C, SLH1, MED6, DYS1, YHR140W, LYS12, LYS1, RCY1, SAP185, CUE2, GMH1, YLR232W, RPL31B,
RCH1, MDJ2, YNL296W, AQR1, YNL034W, LYS9, YNR066C, YOL160W, UAF30, YPL162C, PPT2, IRC15, YPR090W, GRX7, ZTA1, YKR035C

Microarray analysis - WT vs TF Deletion (indirect evidence; Reimand 2010, PMID 20385592). Strain BY4741; S288C; R1158. Condition: Standard YPD conditions Dataset ewxtracted from The Longhorn Array Database (LAD). Transcription factor gene deletion. Genes positively regulated (63):
OPY1, RIB7, GPX2, VAC17, PGS1, YCR050C, RRI1, BMH2, RAD23, EMP47, YFR006W, YGR117C, HTD2, IPI1, PAL2, YCK1, CRP1, IRC9, MOG1, HMS2, BAT2, YKL111C, MET14, DPS1, SNF7,
MLO50, ICT1, CDC45, HOG1, SRN2, ACE2, TOS4, ECM30, YMR027W, HFD1, FDO1, SSO2, GYL1, DML1, ZRC1, TDA1, MRPS18, YPT11, PCL1, MRX7, MFA2, YNL019C, BUD17, ZNG1, ASE1,
CDC21, STE4, BBP1, AFT2, EEB1, RGL1, TIM50, PDR12, DIG1, SWI1, SNF8, GLD1, MRPL8

RNA-seq - wt vs TF mutant (indirect evidence; Miles 2013, PMID 24204289). Strain S288c. Condition: Quiescence. Genes negatively regulated (552):
TDA8, GRS1, AGP2, YBR137W, TOS1, EHT1, SMP1, PYC2, RGD1, YBR284W, COS2, VAC17, MIC10, BIK1, FUS1, HBN1, YCL021W-A, BUD3, CWH43, SNT1, SED4, ABP1, FIG2, CDC39, COS7,
LRG1, AIM6, UGA4, GGC1, SEC31, CDC48, SNA4, PMT1, PMT5, BDF2, SIT4, FAD1, PRM7, GRX6, VPS54, MRH1, ENA5, ENA1, SED1, DNF2, SAC6, FIN1, MRX16, SEC7, SDH4,
UPS3, PRP42, SEC26, PAM1, RKM4, EXG2, MSW1, RRP45, PHM6, SUR2, CPR5, GIC2, YSP2, PAL1, TRR1, DFM1, YDR444W, TSA2, JIP4, YDR476C, PHO8, GRH1, IRC4, YEL073C, DLD3,
SIT1, CAN1, AFG1, MCM3, MNN1, SPC25, SAH1, MEI4, FCY2, DSE1, COM2, YER134C, SPI1, YER152C, PET122, YER158C, GCG1, CCA1, TOG1, YER186C, YRF1-2, YFL065C, YFL064C, COS4, THI5,
AAD6, AGP3, ZNF1, YFL051C, ALR2, TUB2, HAC1, AGX1, GAT1, GNA1, IES1, SMC1, YFR018C, HIS2, ULI1, PTR3, MET10, SMC2, OSW7, CNN1, YGL258W-A, PDE1, SAP4, CHC1, MPT5,
SAE2, YIP5, SCS3, GPG1, PUS2, PYC1, PRM8, MST27, YGL039W, MIG1, STT3, ERG4, PMA1, ERG26, YGR035C, RME1, MCO32, SPT4, YGR067C, ART5, DBF2, PCP1, LSB1, TPO2, RSR1,
XKS1, YPP1, CIR1, PHO81, LSC2, MGA1, RIE1, TNA1, SCW4, BIO2, IMA1, MAL13, MAL12, COS6, YHL049C, COS8, MUP3, ECM29, AIM17, MCO14, OTU2, LEU5, YSC83, RRM3, NCP1,
DOG1, SMF2, PAN5, PCL5, YHR078W, SFB3, GRE3, ANS1, DCD1, YAP1801, MPC2, SOL3, MTG2, ROF1, OYE2, GPI16, PTH1, RPN10, YHR213W, IMD2, VTH1, YIL165C, NIT1, MLP2, QDR2,
COX5B, YIL108W, SLM1, SGA1, THS1, RPN2, BCY1, EMC5, IRR1, TIR3, DOT5, LYS1, YPS6, IMA4, REE1, PHO90, ELO1, KRE9, TOH1, QCR8, CIS3, NCA3, PRM10, YJL107C, GSM1,
MEF2, RBH2, ANB1, CYC1, BFA1, HAM1, MIR1, JSN1, IME1, ADO1, ECM27, YJR115W, DMO1, ATP2, IPA1, YJR142W, DAN4, COS5, SRY1, MNN4, MST1, MCD4, PIR1, SDH1, SDH3,
TGL1, PMU1, GFA1, LHS1, UGP1, YKL033W-A, IXR1, URA6, SKA1, PAP1, FPT1, MIC60, DAL80, KAE1, GAP1, UTH1, KTR2, TVP38, PXL1, UBP11, SKG1, GTT2, LDB18, SSA2, KNS1,
EMC6, THI73, PAM18, SED5, MLO50, RAX2, LCL2, REX3, CCW12, YPS3, CKI1, SAM1, SWI6, MDL1, NCW2, ENT2, PNP1, CLB4, ECM22, RCK2, YLR257W, GSY2, BOP2, MCM5, ECM38,
EXG1, CDC3, NKP2, NMA1, MID2, TAL1, STP3, SWC7, YLR415C, VPS36, CRN1, DIF1, YRF1-4, COS3, ERO1, TUB3, NAB6, TUB1, TEM1, PIF1, OGG1, NTE1, SML1, IMD4, CYB2,
SUR7, VPS71, YMD8, ERG6, AIM34, ADI1, SEC59, MAC1, UBC7, EIS1, HOF1, STV1, ARG7, ADH3, YMR084W, YMR085W, YPK2, PGM2, NCW1, REC114, ERG29, SIP5, MSS11, DDR48, MMT1,
YMR181C, ADD37, CEF1, SCJ1, GAS3, RNH1, BCH1, YHM2, HOR7, RCE1, BUL1, RIT1, MRPL33, GSR1, SCW10, FKS3, GAS1, YMR317W, ADH6, FET4, COS1, CLA4, GOR1, RTC4, YNL234W,
BNI4, ADE12, CHS1, NPR1, APC1, PSD1, SKO1, YGP1, NSG2, MEP2, AAH1, YNL134C, TCB2, MLF3, SUN4, BDP1, NCE103, YNL033W, RCM1, HDA1, ARK1, YNL019C, YNL018C, HEF3, YNL011C,
PET8, URK1, YNR014W, EGO4, MRX15, COQ2, MVD1, HPF1, PFK27, YGK3, RRI2, SKM1, WSC3, REX4, GAL11, PRE6, SIL1, GAS5, YOL029C, YAP7, TOS7, CMK2, YOR008C-A, CYC2, YOR131C,
BAG7, SIA1, LSC1, PDR5, YRM1, MPC54, LIP5, MCA1, BFR1, DED1, KIN4, APC5, CLP1, MPD1, PMT3, FRT1, TEA1, GPB1, FIT3, YOR385W, PHR1, YOR387C, YOR389W, YRF1-7, YPL278C,
SAM4, PBI1, YPL257W, GAL4, RBD2, YPL245W, FLC1, CBP3, IPL1, PGC1, OYE3, PRM4, KIP2, FMP30, GLR1, HTC1, YPL039W, VTC3, RET3, ATP20, AGC1, YME1, MSF1, YMC1, LTP1,
TKL1, RDS3, ALE2, RRG8, CLB2, YLH47, PIN3, CSA1, DPB2, GDB1, YPR202W, COX1, ATP6, COB, COX2, COX3, GDH3, PMT2, NTG1, ADE1, KIN3, CDC15, UIP3, KTD1, YAT1,
YAR066W, YAR068W, MRX3, CDC27, ALG3, YBL081W, PRS4, KIP1, YBL055C, COR1, PRE7, ERD2, SHE1, HAP3, ACH1, FMT1, ALK2, GPI18, CHS3, SCO2, REG2, RFS1, ECM33, IML2, SCP160,
PRY1, PRY3, ICS3, NET1, JEM1, BIT61, IRC18, TAD2, KAR2, YBR182C-A, YDR524C-B, YHR212W-A, YIL046W-A, YKL096C-B, YKL068W-A, RRT15, YMR001C-A, YML100W-A, YMR230W-A, YOL155W-A, YOR376W-A, YPL152W-A, YJL077W-B, YBL100W-C, MIN7,
DPM2, MIN9

RNA-seq - wt vs TF mutant (indirect evidence; Miles 2013, PMID 24204289). Strain S288c. Condition: 48h growth. Genes negatively regulated (170):
PHO5, SRO9, CIT2, DFP3, HSP30, ELO2, SRB8, GYP7, MFG1, INH1, PCL9, DLD2, LDB17, PCL2, PSA1, HEM12, PST1, ARO1, SWI5, KGD2, HOM2, ATP5, ATP17, PDR15, NPL3,
EMI2, YEL077C, GPA2, SPO73, CEM1, ICL1, RNR1, ALD5, YER138W-A, TMT1, SNO3, SNZ3, LPD1, DCV1, BNA6, OST5, ARO8, COX4, MRF1, OLE1, ERG25, MEP1, YGR122W, ERG1, CRH1,
YHB1, HUA1, BGL2, ERG11, THR1, TRA1, DSE2, PAU14, SOA1, SIM1, FLO11, DAL1, VTH2, YJL218W, CPS1, ASG7, HAL5, HSP150, CBF1, BNA2, BUD4, TDA4, YJR154W, DOA1, ASH1,
ABF1, APE1, CWP2, CWP1, AIM26, PRY2, SRL3, PCK1, YLL067C, JLP1, HIF1, AFB1, NFG1, OSW2, YPS1, ACS2, RNH203, SKG3, MMR1, CTS1, ATP14, FKS1, FBP1, STE23, CCW14,
COX8, NGL3, VAN1, ERG5, FMS1, PDS5, ADE17, NDE1, COX7, URA10, PRM15, DIA1, THI12, TOS6, PCL1, SLZ1, FMP41, ALF1, MFA2, MLS1, LEU4, YPT53, COX5A, BOP3, CIT1,
NRM1, CSE2, ACC1, MNT4, PHM7, CSI2, ECM3, OST2, GCY1, IDH2, NPT1, SRL1, FIT2, FRE5, FUM1, CLN2, NAB3, ATG5, ODC1, RLM1, YPL088W, ATP4, PMA2, CTR1, ASN1,
GPH1, DPM1, QCR2, YBL111C, ATP1, PET9, PEP1, FUS3, RCR1, CHS2, ATP3, YRO2, YBR071W, YPR204W, YLR285C-A, DPA10, YSF3, YMR315W-A, YPR159C-A, YPR145C-A
